# KCNH1
Organism: Homo sapiens
Protein name: Voltage-gated delayed rectifier potassium channel KCNH1

Ligands in cell-cell communication lists:
- CALM1 (Calmodulin-1): listed by NicheNet v1, NicheNet v2
- CALM2 (Calmodulin-2): listed by NicheNet v1, NicheNet v2
- CALM3 (Calmodulin-3): listed by NicheNet v1, NicheNet v2
- CE(18:1(11Z)): listed by MetaLinksDB; metabolite inhibition; score 700
- RABEP1 (Rab GTPase-binding effector protein 1): listed by NicheNet v1; predicted